Pathway: L-lysine biosynthesis via DAP pathway
Organism: Pseudomonas savastanoi pv. phaseolicola (strain 1448A / Race 6) (Pseudomonas syringae pv. phaseolicola (strain 1448A / Race 6))

Class: Amino-acid biosynthesis

Sub-pathway: (S)-tetrahydrodipicolinate from L-aspartate
Step 3 of 4: 4-hydroxy-tetrahydrodipicolinate synthase, gene dapA (PSPPH_1537), UniProt Q48LD5, EC 4.3.3.7
  L-aspartate 4-semialdehyde + pyruvate = (2S,4S)-4-hydroxy-2,3,4,5-tetrahydrodipicolinate + H2O + H(+) [RHEA:34171]
  Location: Cytoplasm
  Function: Catalyzes the condensation of (S)-aspartate-beta-semialdehyde [(S)-ASA] and pyruvate to 4-hydroxy-tetrahydrodipicolinate (HTPA).
  Evidence for the pathway: by sequence model
Step 4 of 4: 4-hydroxy-tetrahydrodipicolinate reductase, gene dapB (PSPPH_4204), UniProt Q48E64, EC 1.17.1.8
  (S)-2,3,4,5-tetrahydrodipicolinate + NAD(+) + H2O = (2S,4S)-4-hydroxy-2,3,4,5-tetrahydrodipicolinate + NADH + H(+) [RHEA:35323]
  (S)-2,3,4,5-tetrahydrodipicolinate + NADP(+) + H2O = (2S,4S)-4-hydroxy-2,3,4,5-tetrahydrodipicolinate + NADPH + H(+) [RHEA:35331]
  Location: Cytoplasm
  Function: Catalyzes the conversion of 4-hydroxy-tetrahydrodipicolinate (HTPA) to tetrahydrodipicolinate.
  Evidence for the pathway: by sequence model

Sub-pathway: LL-2,6-diaminopimelate from (S)-tetrahydrodipicolinate (succinylase route)
Step 3 of 3: Succinyl-diaminopimelate desuccinylase, gene dapE (PSPPH_3850), UniProt Q48F49, EC 3.5.1.18
  N-succinyl-(2S,6S)-2,6-diaminopimelate + H2O = (2S,6S)-2,6-diaminopimelate + succinate [RHEA:22608]
  Cofactors: Zn(2+), Co(2+)
  Function: Catalyzes the hydrolysis of N-succinyl-L,L-diaminopimelic acid (SDAP), forming succinate and LL-2,6-diaminopimelate (DAP), an intermediate involved in the bacterial biosynthesis of lysine and meso-diaminopimelic acid, an essential component of bacterial cell walls.
  Evidence for the pathway: by sequence model

Sub-pathway: DL-2,6-diaminopimelate from LL-2,6-diaminopimelate
Step 1 of 1: Diaminopimelate epimerase, gene dapF (PSPPH_5007), UniProt Q48C02, EC 5.1.1.7
  (2S,6S)-2,6-diaminopimelate = meso-2,6-diaminopimelate [RHEA:15393]
  Location: Cytoplasm
  Evidence for the pathway: by sequence model
